MNXR120892: 3-oxocholan-24-oyl-CoA Delta4-oxidoreductase

Reaction: 3-oxochol-4-en-24-oyl-CoA (MNXM10109) + NADH (MNXM10) + H(+) (MNXM1) = 3-oxocholan-24-oyl-CoA (MNXM164267) + NAD(+) (MNXM8)
Mass and charge balanced.
EC numbers: 1.3.1.114 (3-dehydro-bile acid Delta(4,6)-reductase)

The same reaction in each source database:
- KEGG R12105 (3-oxocholan-24-oyl-CoA Delta4-oxidoreductase): 3-Oxocholan-24-oyl-CoA + NAD+ <=> 3-Oxochol-4-en-24-oyl-CoA + NADH + H+
- MetaCyc RXN-17403: 3-oxocholan-24-oyl-CoA + NAD+ = 3-oxochol-4-en-24-oyl-CoA + NADH + H+
- Rhea 31735: 3-oxocholan-24-oyl-CoA + NAD(+) = 3-oxochol-4-en-24-oyl-CoA + NADH + H(+)
- ModelSEED rxn46575: NAD + 3-oxocholan-24-oyl-CoA = NADH + H+ + 3-oxochol-4-en-24-oyl-CoA
